DTTP biosynthesis in Escherichia coli (strain ATCC 8739 / DSM 1576 / NBRC 3972 / NCIMB 8545 / WDCM 00012 / Crooks)

Class: Pyrimidine metabolism

Member: Thymidylate synthase, gene thyA (EcolC_0888), UniProt B1IU17, EC 2.1.1.45
  dUMP + (6R)-5,10-methylene-5,6,7,8-tetrahydrofolate = 7,8-dihydrofolate + dTMP [RHEA:12104]
  Location: Cytoplasm
  Function: Catalyzes the reductive methylation of 2'-deoxyuridine-5'-monophosphate (dUMP) to 2'-deoxythymidine-5'-monophosphate (dTMP) while utilizing 5,10-methylenetetrahydrofolate (mTHF) as the methyl donor and reductant in the reaction, yielding dihydrofolate (DHF) as a by-product. This enzymatic reaction provides an intracellular de novo source of dTMP, an essential precursor for DNA biosynthesis.
  Evidence for the pathway: by sequence model
